Organism: Buchnera aphidicola subsp. Acyrthosiphon pisum (strain APS) (Acyrthosiphon pisum symbiotic bacterium)

Sub-pathway: pyridoxine 5'-phosphate from D-erythrose 4-phosphate
Step 3 of 5: Phosphoserine aminotransferase, gene serC (BU312), UniProt P57397, EC 2.6.1.52
  O-phospho-L-serine + 2-oxoglutarate = 3-phosphooxypyruvate + L-glutamate [RHEA:14329]
  4-(phosphooxy)-L-threonine + 2-oxoglutarate = (R)-3-hydroxy-2-oxo-4-phosphooxybutanoate + L-glutamate [RHEA:16573]
  Cofactors: pyridoxal 5'-phosphate
  Location: Cytoplasm
  Function: Catalyzes the reversible conversion of 3-phosphohydroxypyruvate to phosphoserine and of 3-hydroxy-2-oxo-4-phosphonooxybutanoate to phosphohydroxythreonine.
  Evidence for the pathway: by sequence model

Pathway: pyridoxine 5'-phosphate biosynthesis (cofactor biosynthesis) in Buchnera aphidicola subsp. Acyrthosiphon pisum (strain APS) (Acyrthosiphon pisum symbiotic bacterium).
